Organism: Homo sapiens
Category: Metabolite Pathway / Drug Action

Summary
Mirtazapine is an ethanolamine class H1 antihistamine used to treat insomnia and allergy symptoms such as hay fever and hives. It is also used with pyridoxine in the treatment of nausea and vomiting in pregnancy. H1-antihistamines interfere with the agonist action of histamine at the H1 receptor and are administered to attenuate inflammatory process in order to treat conditions such as allergic rhinitis, allergic conjunctivitis, and urticaria. H1-antihistamines act on H1 receptors in T-cells to inhibit the immune response, in blood vessels to constrict dilated blood vessels, and in smooth muscles of lungs and intestines to relax those muscles. Allergies causes blood vessel dilation which causes swelling (edema) and fluid leakage. Mirtazapine also inhibits the H1 histamine receptor on bronchiole smooth muscle myocytes. This normally activates the Gq signalling cascade which activates phospholipase C which catalyzes the production of Inositol 1,4,5-trisphosphate (IP3) and Diacylglycerol (DAG). Because of the inhibition, IP3 doesn't activate the release of calcium from the sarcoplasmic reticulum, and DAG doesn't activate the release of calcium into the cytosol of the endothelial cell. This causes a low concentration of calcium in the cytosol, and it, therefore, cannot bind to calmodulin.Calcium bound calmodulin is required for the activation of myosin light chain kinase. This prevents the phosphorylation of myosin light chain 3, causing an accumulation of myosin light chain 3. This causes muscle relaxation, opening up the bronchioles in the lungs, making breathing easier.

Proteins
Protein kinase C alpha type (PRKCA, P17252); Myosin light chain kinase, smooth muscle (MYLK, Q15746); Histamine H1 receptor (HRH1, P35367); Voltage-dependent P/Q-type calcium channel subunit alpha-1A (CACNA1A, O00555); Voltage-dependent L-type calcium channel subunit beta-1 (CACNB1, Q02641); Voltage-dependent calcium channel subunit alpha-2/delta-2 (CACNA2D2, Q9NY47); Inositol 1,4,5-trisphosphate receptor type 1 (ITPR1, Q14643); Myosin light chain 3 (MYL3, P08590); Calmodulin-1 (CALM1, P0DP23); Phospholipase; Calmodulin; Kinase

Genes in the diagram
GNAQ, PLCB1, PPP1CB

Compounds and other labels in the diagram
Calcium; diacylglycerol; Histamine; Inhibition; Inositol 1,4,5-trisphosphate; Magnesium; Manganese; Mirtazapine; Phosphatidylinositol 4,5-bisphosphate; Protein

References
PMID 29126136, PMID 17139284, PMID 17016423, PMID 26499181, PMID 6387510, PMID 6385987, PMID 7925473, PMID 12508121, PMID 3417683, PMID 3357795, PMID 2789520, PMID 11118617, PMID 10760467, PMID 9628581, PMID 10198165, PMID 8575746

Pathway: Mirtazapine H1 Antihistamine Smooth Muscle Relaxation Action Pathway (SMP0174888, PW176571)